Reaction: PMF (MNXM01) [side 1] + D-arabinose (MNXM544) [side 1] = PMF (MNXM01) [side 2] + D-arabinose (MNXM544) [side 2]
Mass and charge balanced. Transport between compartments.
Compounds:
- PMF (MNXM01; mnx:PMF), H, charge 1, SMILES [H+]
- D-arabinose (MNXM544; chebi:46994), C5H10O5, charge 0, SMILES OC1OC[C@@H](O)[C@@H](O)[C@@H]1O

The same reaction in each source database:
- BiGG: H+ [cytosol] + D Arabinose C5H10O5 [cytosol] = H+ [periplasm] + D Arabinose C5H10O5 [periplasm]
- Rhea: D-arabinose(out) + H(+)(out) = D-arabinose(in) + H(+)(in)
- ModelSEED: H+ [outside] + D-Arabinose [outside] = H+ [inside] + D-Arabinose [inside]

Names: D-arabinose transport via proton symport (periplasm); D-Arabinose transport via proton symport

Source identifiers: BiGG DARBt2rpp, Rhea 66428, ModelSEED rxn12574
MetaNetX MNXR97148
